A KEGG ortholog group

Diseases:
* Tuberculosis (H00342)
* Hepatic venoocclusive disease with immunodeficiency (H01264)

Functional classification:
* KEGG Orthology (KO) > Brite Hierarchies > Protein families: genetic information processing > Transcription factors
* Transcription factors > Eukaryotic type > beta-Scaffold factors with minor groove contacts > SAND domain-containing proteins

This ortholog is nuclear body protein Sp110.
KEGG ortholog K24503
Symbol: SP110

Genes in model organisms:
* Homo sapiens (human): SP110
* Mus musculus (house mouse): 102638047, Sp110
* Rattus norvegicus (rat): Sp110

References:
* Bloch DB et al. Sp110 localizes to the PML-Sp100 nuclear body and may function as a nuclear hormone receptor transcriptional coactivator. Mol Cell Biol 20:6138-46 (2000) doi:10.1128/mcb.20.16.6138-6146.2000
